Pathway: polypeptide chain elongation
Organism: Staphylococcus aureus (strain MW2)

Class: Protein biosynthesis

Member: Elongation factor P, gene efp (MW1481), UniProt P64039
  Location: Cytoplasm
  Function: Involved in peptide bond synthesis. Stimulates efficient translation and peptide-bond synthesis on native or reconstituted 70S ribosomes in vitro. Probably functions indirectly by altering the affinity of the ribosome for aminoacyl-tRNA, thus increasing their reactivity as acceptors for peptidyl transferase.
  Evidence for the pathway: by sequence model
